# Zur regulon

Organism: Synechococcus elongatus PCC 7942
Source: RegPrecise 3
Regulator type: Transcription factor
Regulation mode: repressor
Size: 7 genes in 3 operons
Method: comparative genomics reconstruction; positions are relative to the first gene's start codon

Regulated operons:
- cce_1484-cce_1485-cce_1486. Site: TAGGGAATGATAACGATTCTCAA at -59 (score 4.9). Genes: cce_1484 (Synpcc7942_1316): Predicted Mn/Zn chelate ABC transporter, substrate-binding protein; cce_1485 (Synpcc7942_1317): Predicted Mn/Zn chelate ABC transporter, ATP-binding protein; cce_1486 (Synpcc7942_1318): Predicted Mn/Zn chelate ABC transporter, permease protein.
- ompZ. Site: ATGAGAATAATAATCATTTTTAG at -37 (score 6.1). Genes: ompZ (Synpcc7942_1463): Predicted zink uptake outer membrane protein.
- znuA-znuB-znuC. Site: ATGATAATGATTATCGTTTATTG at -84 (score 5.6). Genes: znuA (slr2043): Zinc ABC transporter, substrate-binding protein; znuB (slr2044): Zinc ABC transporter, ATP-binding protein; znuC (slr2045): Zinc ABC transporter, permease protein.

Biological process: Zinc homeostasis
Effector: Zinc ion, (Zn2+)
Regulator family: FUR
Regulator locus tag: SYNPCC7942_0817
Regulog: Zur - Cyanobacteria
